# Cytochrome bc1-complex, mitochondrial

Organism: Bos taurus
Source: CORUM
Cell line: heart muscle
Purification: far western blotting
Reference: PMID 8386158

The mitochondrial targeting presequence of the Rieske iron-sulfur protein is processed in a single step after insertion into the cytochrome bc1 complex in mammals and retained as a subunit in the complex.

Subunits (10):
- UQCRC1 (ubiquinol-cytochrome c reductase core protein 1): Cytochrome b-c1 complex subunit 1, mitochondrial
- UQCRB (ubiquinol-cytochrome c reductase binding protein): Cytochrome b-c1 complex subunit 7
- UQCRFS1 (ubiquinol-cytochrome c reductase, Rieske iron-sulfur polypeptide 1): Cytochrome b-c1 complex subunit Rieske, mitochondrial
- UQCR10 (ubiquinol-cytochrome c reductase, complex III subunit X): Cytochrome b-c1 complex subunit 9
- UQCRQ (ubiquinol-cytochrome c reductase complex III subunit VII): Cytochrome b-c1 complex subunit 8
- UQCR11 (ubiquinol-cytochrome c reductase, complex III subunit XI): Cytochrome b-c1 complex subunit 10
- CYC1 (cytochrome c1): Cytochrome c1, heme protein, mitochondrial
- UQCRH (ubiquinol-cytochrome c reductase hinge protein): Cytochrome b-c1 complex subunit 6, mitochondrial
- UQCRC2 (ubiquinol-cytochrome c reductase core protein 2): Cytochrome b-c1 complex subunit 2, mitochondrial
- CYTB (cytochrome b): Cytochrome b

Synonyms: Cytochrome bc1-complex (EC 1.10.2.2), mitochondrial; complex III; Cytochrome reductase; Ubiquinol:cytochrome c oxidoreductase
Functions: tricarboxylic acid cycle; generation of precursor metabolites and energy; aerobic respiration; hydrogen transport; respiratory electron transport chain; mitochondrial inner membrane
